Organism: Homo sapiens
Source: CollecTRI2
Regulator class: DNA-binding transcription factor
Content: signed links from curated resources and from text mining of abstracts (ExTRI2); counts in brackets are statements of an increase or a decrease

Activated targets (54):
- ANGPT2 (angiopoietin 2): ExTRI2, GEREDB (2 up, 0 down); PMID 15284088
- ATF5 (activating transcription factor 5): ExTRI2 (2 up, 0 down); PMID 33720698
- BRCA2 (BRCA2 DNA repair associated): ExTRI2, TRRUST, NTNU Curated, DoRothEA_A (2 up, 0 down); PMID 10557089, 18990703
- CASC2 (cancer susceptibility 2): ExTRI2 (2 up, 0 down); PMID 32271431
- CCL2 (C-C motif chemokine ligand 2): ExTRI2; PMID 31289447
- CD1D (CD1d molecule): ExTRI2; PMID 16002702
- CD247 (CD247 molecule): ExTRI2 (8 up, 0 down); PMID 11884456, 12421992, 18714041, 26355672, 12727645, 19107944
- CD3D (CD3 delta subunit of T-cell receptor complex): TFactS; PMID 12324448
- CD4 (CD4 molecule): ExTRI2, TFactS, GEREDB (3 up, 0 down); PMID 10347164, 7935370, 10780882
- CD68 (CD68 molecule): ExTRI2, TRRUST, TFactS, SIGNOR, GEREDB (5 up, 0 down); PMID 12676954
- CSF1R (colony stimulating factor 1 receptor): ExTRI2, GEREDB (2 up, 0 down); PMID 9506963
- CSF2 (colony stimulating factor 2): ExTRI2, CytReg (2 up, 0 down); PMID 8611694, 8289796, 10780882, 8642278, 8895518
- CTNNB1 (catenin beta 1): ExTRI2 (2 up, 0 down); PMID 33531646
- CXCL8 (C-X-C motif chemokine ligand 8): ExTRI2; PMID 14625302
- CXXC5 (CXXC finger protein 5): ExTRI2; PMID 34341443
- CYBB (cytochrome b-245 beta chain): ExTRI2, TRRUST (4 up, 0 down); PMID 10233904
- DDC (dopa decarboxylase): GEREDB; PMID 1909284
- DNTT (DNA nucleotidylexotransferase): ExTRI2, GEREDB (3 up, 0 down); PMID 8887642
- ENG (endoglin): ExTRI2, NTNU Curated; PMID 16484587
- ERBB2 (erb-b2 receptor tyrosine kinase 2): ExTRI2, TRRUST; PMID 7914192, 11175365, 9129154
- FBXO5 (F-box protein 5): ExTRI2; PMID 32368853
- FLI1 (Fli-1 proto-oncogene, ETS transcription factor): ExTRI2, TRRUST, NTNU Curated (3 up, 0 down); PMID 19829305, 17606295
- FRRS1 (ferric chelate reductase 1): ExTRI2 (3 up, 0 down); PMID 34985386
- GFI1 (growth factor independent 1 transcriptional repressor): ExTRI2 (2 up, 0 down); PMID 33473327
- GLA (galactosidase alpha): ExTRI2; PMID 11369700
- HPRT1 (hypoxanthine phosphoribosyltransferase 1): ExTRI2; PMID 19822898
- IL2 (interleukin 2): ExTRI2 (2 up, 0 down); PMID 27987522, 1545787
- IL2RA (interleukin 2 receptor subunit alpha): ExTRI2, SIGNOR (4 up, 2 down); PMID 7862168, 8943338, 9121484, 8642278, 8896456, 12231477, 10082534, 10780882 and 1 more
- IL3 (interleukin 3): ExTRI2, CytReg, GEREDB (6 up, 1 down); PMID 8228815, 8662845, 8642278, 8895518
- IL5 (interleukin 5): ExTRI2; PMID 10212281
- IRF2 (interferon regulatory factor 2): ExTRI2; PMID 32271431
- LAIR1 (leukocyte associated immunoglobulin like receptor 1): ExTRI2 (2 up, 0 down); PMID 29915163
- LAT (linker for activation of T cells): ExTRI2; PMID 16464244
- LIN28B (lin-28 RNA binding posttranscriptional regulator B): ExTRI2; PMID 33437205
- LUCAT1 (lung cancer associated transcript 1): ExTRI2; PMID 31968402
- LYN (LYN proto-oncogene, Src family tyrosine kinase): ExTRI2, GOA; PMID 8756667
- MEIS1 (Meis homeobox 1): ExTRI2, TRRUST, GEREDB, NTNU Curated, DoRothEA_A (8 up, 0 down); PMID 20600580, 33473327
- MEIS2 (Meis homeobox 2): ExTRI2 (2 up, 0 down); PMID 36763086
- MMP9 (matrix metallopeptidase 9): ExTRI2 (4 up, 0 down); PMID 35507368
- MUC1 (mucin 1, cell surface associated): ExTRI2 (2 up, 0 down); PMID 11986330
- MYOG (myogenin): ExTRI2; PMID 10973962
- NFKB1 (nuclear factor kappa B subunit 1): ExTRI2, NTNU Curated; PMID 16513841
- NOS3 (nitric oxide synthase 3): ExTRI2; PMID 16352813, 12270858
- OAS1 (2'-5'-oligoadenylate synthetase 1): ExTRI2 (2 up, 0 down); PMID 26643049
- PF4 (platelet factor 4): ExTRI2; PMID 21931859
- PPM1G (protein phosphatase, Mg2+/Mn2+ dependent 1G): ExTRI2; PMID 34290239
- PRR11 (proline rich 11): ExTRI2 (2 up, 0 down); PMID 37641376
- PYGO2 (pygopus family PHD finger 2): ExTRI2, HTRI, NTNU Curated (3 up, 0 down); PMID 18314487, 23284001
- SNRPE (small nuclear ribonucleoprotein polypeptide E): ExTRI2; PMID 33178343
- SOD3 (superoxide dismutase 3): ExTRI2; PMID 12374566
- SPINK4 (serine peptidase inhibitor Kazal type 4): ExTRI2; PMID 37586179
- TEK (TEK receptor tyrosine kinase): ExTRI2, TRRUST (3 up, 0 down); PMID 19674970, 16352813
- TIE1 (tyrosine kinase with immunoglobulin like and EGF like domains 1): ExTRI2; PMID 9973326
- TLR9 (toll like receptor 9): ExTRI2, TRRUST, NTNU Curated (2 up, 0 down); PMID 15294971

Repressed targets (14):
- CXCL6 (C-X-C motif chemokine ligand 6): ExTRI2; PMID 33178343
- FBXW7 (F-box and WD repeat domain containing 7): ExTRI2; PMID 33473327
- FCER1A (Fc epsilon receptor Ia): ExTRI2, TRRUST, SIGNOR (1 up, 8 down); PMID 11971001, 18629488, 11210123, 23534406
- FCER1G (Fc epsilon receptor Ig): ExTRI2, NTNU Curated (1 up, 5 down); PMID 17878388, 18378679, 18714041
- FCGRT (Fc gamma receptor and transporter): NTNU Curated; PMID 18629488
- NCAM1 (neural cell adhesion molecule 1): ExTRI2; PMID 36846943
- NTHL1 (nth like DNA glycosylase 1): ExTRI2, NTNU Curated (0 up, 5 down); PMID 12884363
- RPS11 (ribosomal protein S11): ExTRI2; PMID 33178343
- RPS26 (ribosomal protein S26): ExTRI2; PMID 33178343
- RPS6 (ribosomal protein S6): ExTRI2; PMID 33178343
- SNAI2 (snail family transcriptional repressor 2): GEREDB; PMID 18990703
- TFPI2 (tissue factor pathway inhibitor 2): ExTRI2 (1 up, 1 down); PMID 32132611
- TOLLIP (toll interacting protein): ExTRI2, NTNU Curated (0 up, 7 down); PMID 21867680, 28954885, 29475984
- TSC2 (TSC complex subunit 2): ExTRI2, NTNU Curated (0 up, 5 down); PMID 12884363

Targets with no sign in the literature, given a positive sign by the database's default rules (18):
- LCK (LCK proto-oncogene, Src family tyrosine kinase): ExTRI2; PMID 8756667
- CD79A (CD79a molecule): ExTRI2; PMID 8756667
- SPI1 (Spi-1 proto-oncogene): ExTRI2; PMID 20525788
- MYC (MYC proto-oncogene, bHLH transcription factor): ExTRI2, NTNU Curated; PMID 9461638, 30277598
- RPL4 (ribosomal protein L4): ExTRI2; PMID 33178343
- BLK (BLK proto-oncogene, Src family tyrosine kinase): ExTRI2; PMID 8756667
- STIM1 (stromal interaction molecule 1): ExTRI2; PMID 34592581
- RBX1 (ring-box 1): ExTRI2; PMID 31968402
- TRBV20OR9-2 (T cell receptor beta variable 20/OR9-2 (non-functional)): ExTRI2; PMID 24720682
- LMO2 (LIM domain only 2): ExTRI2; PMID 15994290, 20525788
- NDUFB7 (NADH:ubiquinone oxidoreductase subunit B7): ExTRI2; PMID 33178343
- VAV1 (vav guanine nucleotide exchange factor 1): ExTRI2; PMID 24905577
- TERT (telomerase reverse transcriptase): ExTRI2; PMID 26553150
- TAL1 (TAL bHLH transcription factor 1, erythroid differentiation factor): ExTRI2; PMID 20525788
- AQP2 (aquaporin 2): ExTRI2; PMID 34308668
- POU5F1 (POU class 5 homeobox 1): ExTRI2; PMID 30277598
- SOX2 (SRY-box transcription factor 2): ExTRI2; PMID 30277598
- LYL1 (LYL1 basic helix-loop-helix family member): ExTRI2; PMID 12659809

Regulator: ELF1 (E74 like ETS transcription factor 1)
